Organism: Homo sapiens
Source: miRTarBase
Content: experimentally tested microRNA to target interactions; genes are those of the organism named

Weak evidence from HITS-CLIP, PMID 19536157 (8):
CHSY1, CREB5, KCNJ6, PSME4, SPAG16, TAF2, TSPAN1, ZBTB8B

Weak evidence from HITS-CLIP, PMID 23313552 (5):
ANKRD13A, CD55, CRAMP1, PIM1, SPIN4

Weak evidence from HITS-CLIP, PMID 23706177 (1):
- DNAJC28 (DnaJ heat shock protein family (Hsp40) member C28)

Weak evidence from HITS-CLIP, PMID 23824327 (17):
- AAGAB (alpha and gamma adaptin binding protein)
- MAX (MYC associated transcriptional regulator X)
- ZYG11B (zyg-11 family member B, cell cycle regulator)
- SETBP1 (SET binding protein 1)
- PSMB5 (proteasome 20S subunit beta 5)
- COX19 (cytochrome c oxidase assembly factor COX19)
- PTPRB (protein tyrosine phosphatase receptor type B)
- SLC44A1 (solute carrier family 44 member 1)
- UBE4B (ubiquitination factor E4B)
- TFCP2 (transcription factor CP2)
- SPATA13 (spermatogenesis associated 13)
- TRAPPC2L (trafficking protein particle complex subunit 2L)
- AMER2 (APC membrane recruitment protein 2)
- HSD3B1 (hydroxy-delta-5-steroid dehydrogenase, 3 beta- and steroid delta-isomerase 1)
- GALNT5 (polypeptide N-acetylgalactosaminyltransferase 5)
- CHRDL1 (chordin like 1)
- GJD2 (gap junction protein delta 2)

Weak evidence from HITS-CLIP, PMID 27418678 (7):
NT5C2, SEZ6, PRKAR2A, OSBPL6, EMP2, TTC28, NCAM1

Weak evidence from PAR-CLIP, PMID 20371350 (23):
- ARMC10 (armadillo repeat containing 10)
- CMTM6 (CKLF like MARVEL transmembrane domain containing 6)
- COA1 (cytochrome c oxidase assembly factor 1)
- CTDNEP1 (CTD nuclear envelope phosphatase 1)
- FEN1 (flap structure-specific endonuclease 1)
- FTH1 (ferritin heavy chain 1)
- FZD1 (frizzled class receptor 1)
- H3-3B (H3.3 histone B)
- HNRNPF (heterogeneous nuclear ribonucleoprotein F)
- KCNJ2 (potassium inwardly rectifying channel subfamily J member 2)
- LIN28B (lin-28 RNA binding posttranscriptional regulator B)
- LMNB1 (lamin B1)
- MRPL36 (mitochondrial ribosomal protein L36)
- NUFIP2 (nuclear FMR1 interacting protein 2)
- PDPK1 (3-phosphoinositide dependent protein kinase 1)
- PRELID3B (PRELI domain containing 3B)
- PTMA (prothymosin alpha)
- SF1 (splicing factor 1)
- SYT9 (synaptotagmin 9)
- TMCC1 (transmembrane and coiled-coil domain family 1)
- TRIM71 (tripartite motif containing 71)
- XKR7 (XK related 7)
- ZXDA (zinc finger X-linked duplicated A)

Weak evidence from PAR-CLIP, PMID 21572407 (26):
GLO1, ATP2A2, YWHAQ, ZNF267, ARIH1, RRAS2, CTDSPL, DYNC1LI2, TVP23B, CLIP4, TVP23C, AMOT, TAB2, ASH1L, SERP1, GTPBP2, TRAPPC2, SRP54, G3BP1, RAP1B, MAZ, CORO1C, SOX6, ORC4, RAB4A,
CEP43

Weak evidence from PAR-CLIP, PMID 22012620 (14):
- AMOTL1 (angiomotin like 1)
- ANKRD13C-DT (ANKRD13C divergent transcript)
- ARL11 (ARF like GTPase 11)
- BLCAP (BLCAP apoptosis inducing factor)
- CTNND1 (catenin delta 1)
- FBXO47 (F-box protein 47)
- FSIP2 (fibrous sheath interacting protein 2)
- GOLGA3 (golgin A3)
- MAML3 (mastermind like transcriptional coactivator 3)
- MAP3K9 (mitogen-activated protein kinase kinase kinase 9)
- SLC12A7 (solute carrier family 12 member 7)
- SNX24 (sorting nexin 24)
- TPM4 (tropomyosin 4)
- TRIM4 (tripartite motif containing 4)

Weak evidence from PAR-CLIP, PMID 22100165 (15):
- ADRB1 (adrenoceptor beta 1)
- CCDC80 (coiled-coil domain containing 80)
- CD274 (CD274 molecule)
- CNNM3 (cyclin and CBS domain divalent metal cation transport mediator 3)
- HS2ST1 (heparan sulfate 2-O-sulfotransferase 1)
- IKZF5 (IKAROS family zinc finger 5)
- RIOX2 (ribosomal oxygenase 2)
- RSF1 (remodeling and spacing factor 1)
- SEPTIN3 (septin 3)
- SLC25A44 (solute carrier family 25 member 44)
- TMEM106B (transmembrane protein 106B)
- TSC22D2 (TSC22 domain family member 2)
- UNC5C (unc-5 netrin receptor C)
- ZMYM2 (zinc finger MYM-type containing 2)
- ZNF418 (zinc finger protein 418)

Weak evidence from PAR-CLIP, PMID 22291592 (3):
EHD4, LGI3, OXGR1

Weak evidence from PAR-CLIP, PMID 23446348 (20):
BUB3 SLC7A1 CREBZF ITM2C SSU72 SESN3 ZNF202 ZNF180 ZNFX1 IFNAR2 HOXA10 HSPA13 CCDC149 ARPP19 TVP23A COMMD3 PPP3R1 PUM1 CSDE1 NHS

Weak evidence from PAR-CLIP, PMID 23592263 (52):
- NSUN4 (NOP2/Sun RNA methyltransferase 4)
- BTF3L4 (basic transcription factor 3 like 4)
- EML4 (EMAP like 4)
- CAND1 (cullin associated and neddylation dissociated 1)
- XRCC6 (X-ray repair cross complementing 6)
- LONRF1 (LON peptidase N-terminal domain and ring finger 1)
- EIF4H (eukaryotic translation initiation factor 4H)
- NUS1 (NUS1 dehydrodolichyl diphosphate synthase subunit)
- YY1 (YY1 transcription factor)
- LAPTM4A (lysosomal protein transmembrane 4 alpha)
- TNFAIP1 (TNF alpha induced protein 1)
- LYSMD3 (LysM domain containing 3)
- MKNK2 (MAPK interacting serine/threonine kinase 2)
- SAMD4B (sterile alpha motif domain containing 4B)
- KHSRP (KH-type splicing regulatory protein)
- TERF2IP (TERF2 interacting protein)
- TMEM43 (transmembrane protein 43)
- POM121C (POM121 transmembrane nucleoporin C)
- CNBP (CCHC-type zinc finger nucleic acid binding protein)
- SOCS5 (suppressor of cytokine signaling 5)
- AR (androgen receptor)
- PRRC2B (proline rich coiled-coil 2B)
- TMPPE (transmembrane protein with metallophosphoesterase domain)
- TADA2B (transcriptional adaptor 2B)
- MBD4 (methyl-CpG binding domain 4, DNA glycosylase)
- CDC25A (cell division cycle 25A)
- CASP3 (caspase 3)
- C5orf24 (chromosome 5 open reading frame 24)
- NFAT5 (nuclear factor of activated T cells 5)
- CDKN1B (cyclin dependent kinase inhibitor 1B)
- MKLN1 (muskelin 1)
- FBLIM1 (filamin binding LIM protein 1)
- TMBIM6 (transmembrane BAX inhibitor motif containing 6)
- EMP1 (epithelial membrane protein 1)
- AP2M1 (adaptor related protein complex 2 subunit mu 1)
- DAZAP2 (DAZ associated protein 2)
- OGT (O-linked N-acetylglucosamine (GlcNAc) transferase)
- ALKBH5 (alkB homolog 5, RNA demethylase)
- UBQLN4 (ubiquilin 4)
- DCAF8 (DDB1 and CUL4 associated factor 8)
- GID4 (GID complex subunit 4 homolog)
- SKI (SKI proto-oncogene)
- RAC1 (Rac family small GTPase 1)
- KDM5B (lysine demethylase 5B)
- CNOT6L (CCR4-NOT transcription complex subunit 6 like)
- CRY2 (cryptochrome circadian regulator 2)
- ZNF436 (zinc finger protein 436)
- RPS27A (ribosomal protein S27a)
- SLC35H1 (solute carrier family 35 member H1)
- ZXDB (zinc finger X-linked duplicated B)
- IGDCC4 (immunoglobulin superfamily DCC subclass member 4)
- CERS2 (ceramide synthase 2)

Weak evidence from PAR-CLIP, PMID 24398324 (9):
ANKRD11, CAB39, CDC42SE1, GALNT4, MDM2, POC1B-GALNT4, SOD2, UBE2Z, YWHAZ

Weak evidence from PAR-CLIP, PMID 26701625 (15):
- RNF40 (ring finger protein 40)
- CLDND1 (claudin domain containing 1)
- IQSEC2 (IQ motif and Sec7 domain ArfGEF 2)
- TMEM138 (transmembrane protein 138)
- PDXK (pyridoxal kinase)
- PTPN18 (protein tyrosine phosphatase non-receptor type 18)
- MLF2 (myeloid leukemia factor 2)
- TGOLN2 (trans-golgi network protein 2)
- CCND1 (cyclin D1)
- MEX3D (mex-3 RNA binding family member D)
- RNF187 (ring finger protein 187)
- MSN (moesin)
- ELK4 (ETS transcription factor ELK4)
- FOXK1 (forkhead box K1)
- UBC (ubiquitin C)

Weak evidence from PAR-CLIP, PMID 27292025 (10):
PPIA, MDH2, DGAT2L6, B3GALNT2, TTYH2, ATP6V0E1, TCAIM, SPATA2, HCCS, RBFOX2

microRNA: hsa-miR-651-3p
